MNXR196710: 1,3-dimethylurate synthase

Reaction: 1,3-dimethylurate (MNXM1371557) = theophylline (MNXM2291)
Not balanced or not checked.
Compounds:
- 1,3-dimethylurate (MNXM1371557; seedM:cpd24189), C7H8N4O3, charge 0, SMILES CN1C(=O)N(C)C(O)=C2[N-]C(=O)[NH+]=C21
- theophylline (MNXM2291; chebi:28177), C7H8N4O2, charge 0, SMILES CN1C(=O)C2=C(N=CN2)N(C)C1=O

The same reaction in each source database:
- ModelSEED rxn23395 (1,3-dimethylurate synthase; RXN-13113.c): Theophylline = 1,3-dimethylurate
